CBX4: pathway-derived functional interactions
Reactome functional interaction network. Organism: Homo sapiens.

- CBX4 acts on [catalysis, same complex, shared input] CTBP1.
- CBX4 acts on [catalysis, shared input] SUMO1, UBE2I.
- CBX4 acts on [catalysis] CASP8AP2, CETN2, DNMT3A, HNRNPK, SUMO2, SUMO3, ZNF131.
- CBX4 inhibits (-) and is acted on by [activation, inhibition] KDM6B.
- CBX4 is acted on by [catalysis] MAPK11, MAPK14, MAPKAPK3.
- CBX4 is acted on by [expression control] CEBPB.
- CBX4 is functionally linked, without direction, to [same complex, same reaction, shared input] H3-3A.
- CBX4 is functionally linked, without direction, to [same complex, shared input] E2F4, H3C1, H3C15, H4C1, RB1, TFDP1.
- CBX4 is functionally linked, without direction, to [same complex] BMI1, CBX2, CBX8, COMMD3, PCGF2, PHC1, PHC2, PHC3, RING1, RNF2, SCMH1.